Organism: Homo sapiens
Source: CollecTRI2
Regulator class: DNA-binding transcription factor
Content: signed links from curated resources and from text mining of abstracts (ExTRI2); counts in brackets are statements of an increase or a decrease

Activated targets (27):
- CASP3 (caspase 3): ExTRI2; PMID 27848055
- DRD2 (dopamine receptor D2): ExTRI2, NTNU Curated (4 up, 0 down); PMID 22375010, 28372535
- FECH (ferrochelatase): ExTRI2; PMID 10207080
- FOXM1 (forkhead box M1): ExTRI2; PMID 38025523
- GATA1 (GATA binding protein 1): ExTRI2; PMID 10207080
- GYPB (glycophorin B (MNS blood group)): ExTRI2; PMID 10207080
- HBB (hemoglobin subunit beta): ExTRI2; PMID 10207080
- HBE1 (hemoglobin subunit epsilon 1): SIGNOR (2 up, 0 down); PMID 10207080
- HBG1 (hemoglobin subunit gamma 1): ExTRI2, SIGNOR, GEREDB (4 up, 0 down); PMID 10207080, 17131378, 16131492
- HBG2 (hemoglobin subunit gamma 2): SIGNOR (2 up, 0 down); PMID 10207080
- HJURP (Holliday junction recognition protein): ExTRI2; PMID 35293659
- HMBS (hydroxymethylbilane synthase): ExTRI2; PMID 10207080
- INS (insulin): ExTRI2, HTRI, TRRUST, DoRothEA_A (9 up, 1 down); PMID 15774581, 18593768, 18199129, 21592955, 31124255, 20060466, 17130512, 22801105 and 4 more
- KIT (KIT proto-oncogene, receptor tyrosine kinase): ExTRI2; PMID 33421511
- KLF10 (KLF transcription factor 10): ExTRI2; PMID 32331236
- MAOA (monoamine oxidase A): ExTRI2 (7 up, 0 down); PMID 22628545, 25502632, 32524199, 29163009
- MAOB (monoamine oxidase B): ExTRI2, HTRI (9 up, 0 down); PMID 15024015, 19526291, 22890201, 24428663, 20022592, 23915421
- NCOA4 (nuclear receptor coactivator 4): ExTRI2 (2 up, 0 down); PMID 37642832
- OCLN (occludin): ExTRI2; PMID 32196819
- PDX1 (pancreatic and duodenal homeobox 1): ExTRI2, HTRI, TRRUST, DoRothEA_A; PMID 19843526
- PPARG (peroxisome proliferator activated receptor gamma): ExTRI2; PMID 23408111
- SOX2 (SRY-box transcription factor 2): ExTRI2; PMID 38025523
- TIE1 (tyrosine kinase with immunoglobulin like and EGF like domains 1): GEREDB; PMID 17114344
- TJP1 (tight junction protein 1): ExTRI2; PMID 32196819
- TP63 (tumor protein p63): ExTRI2; PMID 30899365
- TWIST1 (twist family bHLH transcription factor 1): ExTRI2 (2 up, 0 down); PMID 30509092
- UCP1 (uncoupling protein 1): ExTRI2 (2 up, 0 down); PMID 20709022

Repressed targets (27):
- BCL2L1 (BCL2 like 1): ExTRI2, NTNU Curated (0 up, 4 down); PMID 17308981
- CAT (catalase): NTNU Curated; PMID 15774581
- CAV1 (caveolin 1): ExTRI2, GEREDB (0 up, 3 down); PMID 15531587
- COL1A1 (collagen type I alpha 1 chain): ExTRI2 (0 up, 2 down); PMID 26935598
- COL1A2 (collagen type I alpha 2 chain): ExTRI2, TRRUST, NTNU Curated (0 up, 2 down); PMID 24069400
- CYP3A4 (cytochrome P450 family 3 subfamily A member 4): ExTRI2 (0 up, 4 down); PMID 25076120, 29165700, 27384304
- EDN1 (endothelin 1): ExTRI2 (0 up, 3 down); PMID 23329136
- F3 (coagulation factor III, tissue factor): ExTRI2 (0 up, 5 down); PMID 30602303
- GPX4 (glutathione peroxidase 4): ExTRI2 (0 up, 3 down); PMID 37248295, 37642832
- IL12B (interleukin 12B): ExTRI2; PMID 23065757
- JAK2 (Janus kinase 2): ExTRI2; PMID 27848055
- MMP9 (matrix metallopeptidase 9): ExTRI2; PMID 33507881
- MYC (MYC proto-oncogene, bHLH transcription factor): ExTRI2, NTNU Curated (0 up, 4 down); PMID 17114344
- PAEP (progestagen associated endometrial protein): ExTRI2, NTNU Curated (1 up, 5 down); PMID 24060634
- PCK1 (phosphoenolpyruvate carboxykinase 1): ExTRI2 (0 up, 2 down); PMID 24586865
- PLA2G4A (phospholipase A2 group IVA): GEREDB; PMID 20154088
- PPARGC1A (PPARG coactivator 1 alpha): ExTRI2; PMID 24586865
- PPIG (peptidylprolyl isomerase G): ExTRI2; PMID 27384304
- SELE (selectin E): ExTRI2; PMID 23042817
- SLC7A11 (solute carrier family 7 member 11): ExTRI2; PMID 37642832
- SMAD3 (SMAD family member 3): ExTRI2, GEREDB (1 up, 2 down); PMID 17114344, 29375271
- SMAD7 (SMAD family member 7): ExTRI2, GEREDB (1 up, 10 down); PMID 15300592, 17931948, 18189266, 25912033, 29375271
- SOD2 (superoxide dismutase 2): ExTRI2; PMID 12970187
- SP1 (Sp1 transcription factor): GEREDB; PMID 15531587, 15024015
- STAT3 (signal transducer and activator of transcription 3): ExTRI2; PMID 27848055
- VCAM1 (vascular cell adhesion molecule 1): ExTRI2; PMID 23042817
- YAP1 (Yes1 associated transcriptional regulator): ExTRI2 (0 up, 2 down); PMID 33571129

Targets with no sign in the literature, given a positive sign by the database's default rules (2):
- IL6 (interleukin 6): ExTRI2; PMID 28456933
- TGFB1 (transforming growth factor beta 1): ExTRI2; PMID 23555910

Regulator: KLF11 (KLF transcription factor 11)
